(R)-pantothenate biosynthesis in Parasynechococcus marenigrum (strain WH8102)

Class: Cofactor biosynthesis

Sub-pathway: (R)-pantoate from 3-methyl-2-oxobutanoate
Step 1 of 2: 3-methyl-2-oxobutanoate hydroxymethyltransferase, gene panB (SYNW1645), UniProt Q7TTU0, EC 2.1.2.11
  (6R)-5,10-methylene-5,6,7,8-tetrahydrofolate + 3-methyl-2-oxobutanoate + H2O = 2-dehydropantoate + (6S)-5,6,7,8-tetrahydrofolate [RHEA:11824]
  Cofactors: Mg(2+)
  Location: Cytoplasm
  Function: Catalyzes the reversible reaction in which hydroxymethyl group from 5,10-methylenetetrahydrofolate is transferred onto alpha-ketoisovalerate to form ketopantoate.
  Evidence for the pathway: by sequence model

Sub-pathway: (R)-pantothenate from (R)-pantoate and beta-alanine
Step 1 of 1: Bifunctional pantoate ligase/cytidylate kinase, gene panC/cmk (SYNW2027), UniProt Q7U4P0, EC 6.3.2.1, 2.7.4.25
  (R)-pantoate + beta-alanine + ATP = (R)-pantothenate + AMP + diphosphate + H(+) [RHEA:10912]
  CMP + ATP = CDP + ADP [RHEA:11600]
  dCMP + ATP = dCDP + ADP [RHEA:25094]
  Location: Cytoplasm
  Evidence for the pathway: by sequence model
